Benzoate degradation in Acetobacter tropicalis
Subsystem of Ankrah2021 - Genome scale metabolic model of Drosophila gut microbe Acetobacter tropicalis (BioModels MODEL2002040004), a genome-scale metabolic model of Acetobacter tropicalis. It holds 5 reactions and 7 genes.

1. Benzoate 1,2-dioxygenase, EC 1.14.12.10
   Benzoate + H+ + Nicotinamide adenine dinucleotide - reduced + O2 -> Cis-1,2-Dihydroxycyclohexa-3,5-diene-1-carboxylate + Nicotinamide adenine dinucleotide  (cytoplasm)
   Genes: AtDm6_1960 and AtDm6_1961

2. P34D, EC 1.13.11.3
   O2 + Protocatechuate -> 3-Carboxy-cis,cis-muconate  (cytoplasm)
   Genes: AtDm6_2520 and AtDm6_2521

3. 3CCCMC, EC 5.5.1.2
   3-Carboxy-cis,cis-muconate -> 4-Carboxymuconolactone  (cytoplasm)
   Genes: AtDm6_2519

4. 4 carboxymuconolactone decarboxylase, EC 4.1.1.44
   4-Carboxymuconolactone -> 5-Oxo-4,5-dihydrofuran-2-acetate + CO2 + H+  (cytoplasm)
   Genes: AtDm6_2265

5. 3-oxoadipate enol-lactone hydrolase, EC 3.1.1.24
   5-Oxo-4,5-dihydrofuran-2-acetate + H2O -> 3-Oxoadipate + H+  (cytoplasm)
   Genes: AtDm6_2518

Genes: AtDm6_1960, AtDm6_1961, AtDm6_2518, AtDm6_2520, AtDm6_2521, AtDm6_2519, AtDm6_2265